Leucine biosynthesis in Acetobacter tropicalis
Subsystem of Ankrah2021 - Genome scale metabolic model of Drosophila gut microbe Acetobacter tropicalis (BioModels MODEL2002040004), a genome-scale metabolic model of Acetobacter tropicalis. It holds 6 reactions and 5 genes.

1. 2-isopropylmalate synthase, EC 2.3.3.13
   3-Methyl-2-oxobutanoate + Acetyl-CoA + H2O -> 3-Carboxy-3-hydroxy-4-methylpentanoate + CoA + H+  (cytoplasm)
   Genes: AtDm6_2226

2. 2-isopropylmalate hydratase, EC 4.2.1.33
   3-Carboxy-3-hydroxy-4-methylpentanoate <-> 2-Isopropylmaleate + H2O  (cytoplasm)
   Genes: AtDm6_2394 and AtDm6_2393

3. 3-isopropylmalate dehydratase, EC 4.2.1.33
   2-Isopropylmaleate + H2O <-> 3-Carboxy-2-hydroxy-4-methylpentanoate  (cytoplasm)
   Genes: AtDm6_2394 and AtDm6_2393

4. 3-isopropylmalate dehydrogenase, EC 1.1.1.85
   3-Carboxy-2-hydroxy-4-methylpentanoate + NAD+ -> 3-Carboxy-4-methyl-2-oxopentanoate + H+ + NADH  (cytoplasm)
   Genes: AtDm6_2392

5. 2-Oxo-4-methyl-3-carboxypentanoate decarboxylation, EC 1.1.1.85
   3-Carboxy-4-methyl-2-oxopentanoate + H+ -> 4-Methyl-2-oxopentanoate + CO2  (cytoplasm)
   Genes: AtDm6_2392

6. Leucine transaminase, EC 2.6.1.42
   4-Methyl-2-oxopentanoate + L-Glutamate <-> 2-Oxoglutarate + L-Leucine  (cytoplasm)
   Genes: AtDm6_1228